# V-akt murine thymoma viral oncogene homolog 1 (gene AKT1, UniProt B0LPE5, HMDBP10476, locus 14q32.32|14q32.32); also called SubName: V-akt murine thymoma viral oncogene homolog 1, isoform CRA_a

Organism: Homo sapiens
Type: enzyme
General function: Involved in protein serine/threonine kinase activity
Specific function: ATP + a protein = ADP + a phosphoprotein
Domains: PH (PF00169), Pkinase (PF00069), Pkinase_C (PF00433)

## Associated metabolites
Adenosine triphosphate; ADP

## Gene Ontology
Function: atp binding; protein serine/threonine kinase activity; protein kinase activity; adenyl ribonucleotide binding; adenyl nucleotide binding; purine nucleoside binding; binding; catalytic activity; nucleoside binding; transferase activity; transferase activity, transferring phosphorus-containing groups; kinase activity
Process: phosphate metabolic process; phosphorylation; phosphorus metabolic process; metabolic process; cellular metabolic process; protein amino acid phosphorylation

## References
PMID 11181995